VPS28 (VPS28 subunit of ESCRT-I)
Homo sapiens, PhosphoSitePlus regulatory sites

Protein type: Vesicle
UniProt: Q9UK41

Modified sites with a known effect (2):
- K25 ubiquitylation: PELYEEVkLYKNARE | function: protein degradation | PMID 37565750
- K58 ubiquitylation: ALEKAYIkDCVSPSE | domain VPS28 | function: protein degradation | PMID 37565750
